Pathway figure: Identification of cell cycle as the critical pathway modulated by exosome-derived microRNAs in gallbladder carcinoma
Paper: Identification of cell cycle as the critical pathway modulated by exosome-derived microRNAs in gallbladder carcinoma. Li Su, et al. Med Oncol. 2021;38(12):141. PMC8520510, F6
Automatic matches of the figure's words to Homo sapiens gene names (unchecked): GSK3B, ORC2, SKP2, SMAD2, SMAD3, SMAD4, MCM2, CYC1, CDK2, PCNA, CDK7, CDC45, DBF4, CDC25A, BUB1, BUB3, SMC3, STAG1, STAG2
Automatic matches of the figure's words to Mus musculus gene names (unchecked): Gsk3b, Orc2, Skp2, Smad2, Smad3, Smad4, Mcm2, Cycl, Cyc1, Cdk2, Pcna, Cdk7, Cdc45, Dbf4, Cdc25a, tp, Bub1, Bub3, Smc3, Stag1, Stag2, Rad21, Esp1

Caption: Differential expression of genes associated in the cell cycle pathway between tumor and normal tissues. The red color represents up-regulated genes, the green color represents down-regulated genes, and the gray color represents non-significantly expressed genes
